Steroid hydroperoxide
KEGG compound C03176

Properties:
  Formula: C19H32O2
  Exact mass: 292.2402
  Mol weight: 292.4562

Cross-references:
  PubChem: 6058
  ChEBI: 181415
  NIKKAJI: J2.741.273D
